Organism: Homo sapiens

Regulation collected from pathway and interaction resources:
- TNFSF10 (Tumor necrosis factor ligand superfamily member 10) activates [this gene product] [BioGRID, CellCall, CellPhoneDB, CellTalkDB, Cui2007, DLRP, Fantom5, Guide2Pharma, HINT, HPMR, HPRD, ICELLNET, InnateDB, IntAct, KEGG, KEGG-MEDICUS, Lit-BM-17, Macrophage, Ramilowski2015, SIGNOR, SPIKE, STRING, UniProt, Wang, connectomeDB2020, iTALK, scConnect; PMID 10549288, 15766588, 9082980, 9242610, 9311998, 9314565, 9325248, 9430226, 9613612, 11094155, 10542098, 10893238, 10894160, 15110168, 15688023, 19427028, 20097879, 20103630, 21459798, 21525171, 21822306, 22266862, 23678861, 25043603, 11239407, 10894161, 16227629, 22585859, 12628743, 14585074, 15538968, 16189514]
- TNFRSF10A (Tumor necrosis factor receptor superfamily member 10A) activates [this gene product] [HINT, HPRD, SPIKE; PMID 19427028, 33961781, 16319225, 9430228]
- FASLG (Tumor necrosis factor ligand superfamily member 6) activates [this gene product] [CellTalkDB, KEGG-MEDICUS; PMID 32103204]
- LILRA3 (Leukocyte immunoglobulin-like receptor subfamily A member 3) acts on [this gene product] [Cellinker, Wojtowicz2020; PMID 32822567]
- MET (Hepatocyte growth factor receptor) acts on [this gene product] [Cellinker; PMID 28536399]
- PIGR (Polymeric immunoglobulin receptor) acts on [this gene product] [Cellinker, Wojtowicz2020; PMID 32822567]
- RIPK1 (Receptor-interacting serine/threonine-protein kinase 1) acts on [this gene product] [HPRD, PhosphoPoint, Wang; PMID 9430227]
- RNF183 (E3 ubiquitin-protein ligase RNF183) inhibits [this gene product] [SIGNOR; PMID 31889078]
- TP53 (Cellular tumor antigen p53) activates [this gene product] [SPIKE, Wang; PMID 11498783]
- Signalling regulators without a cited paper, each activates [this gene product]: DDIT3, NFKB1, NOTCH1 [Wang]
- Signalling regulators without a cited paper, each acts on [this gene product]: PRKCD [PhosphoPoint]
- DDIT3 (DNA damage-inducible transcript 3 protein) activates (majority of sources) or inhibits [this gene product] [DoRothEA-A, ExTRI, GEREDB, HTRI, HTRIdb, NTNU.Curated, ORegAnno, PAZAR, TRRUST, DoRothEA confidence A; PMID 15322075, 15994939, 17273769, 18172319, 18593935, 18794136, 20157774, 20837473, 21044953, 21726997, 21941003, 22065586, 22328338]
- DDIT3 (DDIT3 upstream open reading frame protein) activates (majority of sources) or inhibits [this gene product] [DoRothEA-A, ExTRI, GEREDB, HTRI, HTRIdb, NTNU.Curated, ORegAnno, PAZAR, TRRUST, DoRothEA confidence A; PMID 15322075, 15994939, 17273769, 18172319, 18593935, 18794136, 20157774, 20837473, 21044953, 21726997, 21941003, 22065586, 22328338]
- TP53 (Cellular tumor antigen p53) induces transcription of [this gene product] [DoRothEA-A, DoRothEA-reviews, ExTRI, KEGG, ORegAnno, PAZAR, ReMap, RegNetwork, SIGNOR, TFactS, TRED, TRRUST, DoRothEA confidence A; PMID 10101800, 10597242, 10777207, 10810622, 11139340, 11313989, 11756185, 14585074, 15964798, 17278883, 19351839, 22046379]
- SP1 (Transcription factor Sp1) induces transcription of [this gene product] [ExTRI, RegNetwork, TRED, TRRUST, DoRothEA confidence A; PMID 14561739, 15110170, 18097593, 20354117, 20515942]
- NFKB1 complex induces transcription of [this gene product] [ExTRI, TRRUST; PMID 15964798, 18523266, 18599488, 19351839]
- NFKB1+NFKB2 complex induces transcription of [this gene product] [ExTRI, TRRUST; PMID 15964798, 18523266, 18599488, 19351839]
- NFKB1+REL complex induces transcription of [this gene product] [ExTRI, TRRUST; PMID 15964798, 18523266, 18599488, 19351839]
- NFKB1+RELA complex induces transcription of [this gene product] [ExTRI, TRRUST; PMID 15964798, 18523266, 18599488, 19351839]
- NFKB1+RELB complex induces transcription of [this gene product] [ExTRI, TRRUST; PMID 15964798, 18523266, 18599488, 19351839]
- NFKB2 complex induces transcription of [this gene product] [ExTRI, TRRUST; PMID 15964798, 18523266, 18599488, 19351839]
- NFKB2+REL complex induces transcription of [this gene product] [ExTRI, TRRUST; PMID 15964798, 18523266, 18599488, 19351839]
- NFKB2+RELA complex induces transcription of [this gene product] [ExTRI, TRRUST; PMID 15964798, 18523266, 18599488, 19351839]
- NFKB2+RELB complex induces transcription of [this gene product] [ExTRI, TRRUST; PMID 15964798, 18523266, 18599488, 19351839]
- REL complex induces transcription of [this gene product] [ExTRI, TRRUST; PMID 15964798, 18523266, 18599488, 19351839]
- RELA complex induces transcription of [this gene product] [ExTRI, TRRUST; PMID 15964798, 18523266, 18599488, 19351839]
- RELA+RELB complex induces transcription of [this gene product] [ExTRI, TRRUST; PMID 15964798, 18523266, 18599488, 19351839]
- RELB complex induces transcription of [this gene product] [ExTRI, TRRUST; PMID 15964798, 18523266, 18599488, 19351839]
- REL+RELA complex induces transcription of [this gene product] [ExTRI, TRRUST; PMID 15964798, 18523266, 18599488, 19351839]
- REL+RELB complex induces transcription of [this gene product] [ExTRI, TRRUST; PMID 15964798, 18523266, 18599488, 19351839]
- YY1 (Transcriptional repressor protein YY1) inhibits (majority of sources) or activates [this gene product] [SIGNOR, TFactS, TRRUST, DoRothEA confidence A; PMID 17431117, 17530016, 18778787, 34589486]
- NFKB1 (Nuclear factor NF-kappa-B p105 subunit) induces transcription of [this gene product] [RegNetwork, TRED, TRRUST, DoRothEA confidence A; PMID 18523266, 18599488, 19351839]
- RELA (Transcription factor p65) induces transcription of [this gene product] [ARACNe-GTEx, RegNetwork, TRED, TRRUST, DoRothEA confidence A; PMID 18523266, 18599488, 19351839]
- ATF4 (Cyclic AMP-dependent transcription factor ATF-4) induces transcription of [this gene product] [GOA, ReMap, TRRUST, DoRothEA confidence B; PMID 21044953, 24939851]
- ELK1 (ETS domain-containing protein Elk-1) induces transcription of [this gene product] [NTNU.Curated, TRRUST, DoRothEA confidence D; PMID 21044953, 22065586]
- ATM (Serine-protein kinase ATM) represses transcription of [this gene product] [TRRUST; PMID 19351839]
- DNMT1 (DNA (cytosine-5)-methyltransferase 1) represses transcription of [this gene product] [ExTRI, TRRUST, DoRothEA confidence D; PMID 20398055]
- EHF (ETS homologous factor) induces transcription of [this gene product] [GEREDB, GOA; PMID 17027647]
- GATA1 (Erythroid transcription factor) induces transcription of [this gene product] [ExTRI, NTNU.Curated; PMID 15110170]
- GLI1 (Transcription activator GLI1) represses transcription of [this gene product] [TRRUST, DoRothEA confidence D; PMID 21135115]
- GLI2 (Transcription activator GLI2) represses transcription of [this gene product] [TRRUST, DoRothEA confidence D; PMID 21135115]
- HDAC9 (Histone deacetylase 9) represses transcription of [this gene product] [TRRUST; PMID 15964798]
- JUN (Transcription factor Jun) induces transcription of [this gene product] [ENCODE-proximal, NTNU.Curated; PMID 22065586]
- MYC (Myc proto-oncogene protein) induces transcription of [this gene product] [TRRUST, DoRothEA confidence D; PMID 15144957]
- SIRT1 (NAD-dependent protein deacetylase sirtuin-1) represses transcription of [this gene product] [TRRUST; PMID 22483777]
- SPI1 (Transcription factor PU.1) induces transcription of [this gene product] [GOA, PAZAR, DoRothEA confidence D; PMID 28362429]
- STAT3 (Signal transducer and activator of transcription 3) represses transcription of [this gene product] [TRRUST, DoRothEA confidence D; PMID 19351839]
- Transcription factors without a cited paper, each regulates transcription of [this gene product]: ETS1 [ARACNe-GTEx, PAZAR, RegNetwork, TRED, DoRothEA confidence A]
- hsa-let-7a targets the mRNA of [this gene product] [miRTarBase; PMID 24120475]
- hsa-let-7b-5p targets the mRNA of [this gene product] [miRTarBase; PMID 24120475]
- hsa-let-7c-5p targets the mRNA of [this gene product] [miRTarBase; PMID 24120475]
- hsa-let-7d targets the mRNA of [this gene product] [miRTarBase; PMID 24120475]
- hsa-let-7e-5p targets the mRNA of [this gene product] [miRTarBase; PMID 24120475]
- hsa-let-7g targets the mRNA of [this gene product] [miRTarBase; PMID 24120475]
- hsa-miR-21 targets the mRNA of [this gene product] [miRTarBase, ncRDeathDB; PMID 25118289]
- hsa-miR-21* targets the mRNA of [this gene product] [ncRDeathDB; PMID 25118289]
- Binding partners, no direction known: CFLAR [HPRD, SPIKE; PMID 11193041, 16189514]; TRAF2 [InnateDB, Wang; PMID 12721308]

Intercellular roles and location: adhesion, cell adhesion, cell surface, cell surface ligand, extracellular, intracellular, plasma membrane, plasma membrane transmembrane, receptor, transmembrane, transmembrane predicted

Target: TNFRSF10B
Identifier: O14763
Protein name: Tumor necrosis factor receptor superfamily member 10B